Organism: Homo sapiens
Source: UniProt family, family

Members (10):
ANO1, ANO10, ANO2, ANO3, ANO4, ANO5, ANO6, ANO7, ANO8, ANO9

Category: Anoctamin